ubiquinol-10 biosynthesis (late decarboxylation)

Source: MetaCyc pathway diagram

Processes:
1. 7 IPP + (2E,6E)-farnesyl diphosphate => all-trans-decaprenyl diphosphate + 7 diphosphate
   catalysed by: COQ1 (TPT, Decaprenyl-diphosphate synthase subunit 2)
2. 4-hydroxybenzoate + all-trans-decaprenyl diphosphate => 3-decaprenyl-4-hydroxybenzoate + diphosphate
   catalysed by: UbiA; 4-hydroxybenzoate polyprenyltransferase [membrane]
3. 3-decaprenyl-4-hydroxybenzoate + H+ + NADPH + O2 => H2O + 3,4-dihydroxy-5-all-trans-decaprenylbenzoate + NADP+
   catalysed by: ubiquinone biosynthesis monooxygenase COQ6
4. SAM + 3,4-dihydroxy-5-all-trans-decaprenylbenzoate => 3-methoxy-4-hydroxy-5-all-trans-decaprenylbenzoate + H+ + SAH
   catalysed by: hexaprenyldihydroxybenzoate methyltransferase [mitochondrial inner membrane]
5. 3-methoxy-4-hydroxy-5-all-trans-decaprenylbenzoate + H+ => CO2 + 6-(all-trans-decaprenyl)-2-methoxy-phenol
6. H+ + O2 + 6-(all-trans-decaprenyl)-2-methoxy-phenol + NADPH => NADP+ + all trans-decaprenyl-2-methoxy-6-1,4-benzoquinol + H2O
   catalysed by: RSP_1492
7. all trans-decaprenyl-2-methoxy-6-1,4-benzoquinol + SAM => 6-methoxy-3-methyl-2-all-trans-decaprenyl-1,4-benzoquinol + H+ + SAH
   catalysed by: ubiquinone biosynthesis methyltransferase COQ5; UbiE
8. O2 + 6-methoxy-3-methyl-2-all-trans-decaprenyl-1,4-benzoquinol + A(H2) => 3-demethylubiquinol-10 + H2O + A
   catalysed by: 5-demethoxyubiquinol 5-hydroxylase [mitochondrion]; RSP_1869
9. 3-demethylubiquinol-10 + SAM => ubiquinol-10 + SAH + H+
   catalysed by: hexaprenyldihydroxybenzoate methyltransferase [mitochondrial inner membrane]; UbiG

Identifier: PWY-5872
